Cfl1 (cofilin 1)
Rattus norvegicus, PhosphoSitePlus regulatory sites

Protein type: Cytoskeletal; Motility/polarity/chemotaxis; Nuclear receptor co-regulator
UniProt: P45592

Modified sites with a known effect (1):
- S3 phosphorylation: _____MAsGVAVSDG | function: intracellular localization; activity, inhibited | process: cell motility, altered; cytoskeletal reorganization | PMID 11086013; 11418599; 18171679; 24914207; 34015497; 35809641; 9655397
